# palmitoleoyl acyltransferase (Protein ddg, ddg, UniProt P0ACV2)

Organism: Escherichia coli K-12
EC: 2.3.1.-

## Reactions catalysed
a-Kdo-(2->4)-a-Kdo-(2->6)-lipid IVA + a palmitoleoyl-[acp]  => KDO2-(palmitoleoyl)-lipid IVA + a holo-[acyl-carrier protein]

## Function
Involved in transferase activity, transferring acyl groups. Specific function unknown.